A drug group

Class:
- Anti-allergic agent
- DG01805  Mediator release inhibitor

The drug group described above: Cromoglicic acid
KEGG drug group DG00098

Members:
- D07753  Cromoglicic acid (INN)
- D00526  Cromolyn sodium (USP); Sodium cromoglicate (JP19)  <JP/US>
- D02589  Cromoglicate lisetil (INN)
- D09790  Cromoglicate lisetil hydrochloride (JAN)

Comment:
- ATC code: A07EB01 D11AH03 R01AC01 R03BC01 S01GX01
